Alpha-amylase (malS, b3571, UniProt P25718); also called 1,4-alpha-D-glucan glucanohydrolase

Organism: Escherichia coli K-12 MG1655
EC: 3.2.1.1
Location: Periplasm
General function: Involved in catalytic activity
Specific function: Since only maltooligosaccharides up to a chain length of 6 glucose units are actively transported through the cytoplasmic membrane via the membrane-bound complex of three proteins, malF, malG, and malK, longer maltooligosaccharides must first be degraded by the periplasmic alpha-amylase, the malS protein

Reactions
Starch + Water <=> Dextrin + Starch
a 1,4-α-D-glucan + Water => a 1,4-α-D-glucan + Maltohexaose

Metabolites
1,4-alpha-D-glucan; Dextrin; Maltohexaose; Water

Gene Ontology
Function: binding; catalytic activity; cation binding; ion binding
Process: carbohydrate metabolic process; metabolic process; primary metabolic process

References
PMID 9278503, PMID 16738553, PMID 1544897, PMID 8041620, PMID 9268356